VDR
Organism: Homo sapiens
Identifier: P11473
Protein name: Vitamin D3 receptor

Regulation collected from pathway and interaction resources:
RXRA (Retinoic acid receptor RXR-alpha) activates VDR [BioGRID, DIP, HINT, HPRD, IntAct, Lit-BM-17, SignaLink3; PMID 14726489, 15829977, 16357103, 16750418, 20153625, 20564192, 21478865, 10037600, 10224118, 10733574, 11075811, 11124027, 11149488, 11514567, 12847098, 15805579, 15888456, 17500032, 17786964, 22179700, 27728806, 9632709, 12796488, 15604093, 21988832, 10721933, 23331499]
NCOA1 (Nuclear receptor coactivator 1) activates VDR [HINT, HPRD, IntAct, LMPID, Lit-BM-17, Wang; PMID 10224118, 11075811, 11124027, 11149488, 12403843, 12796488, 17786964, 21478865, 23975195, 9121466, 12612084, 9878542, 11078741, 9192902, 9482670, 15604093]
RXRG (Retinoic acid receptor RXR-gamma) activates VDR [HINT, HPRD, HuRI, IntAct, Lit-BM-17, SignaLink3; PMID 15919723, 15604093, 32296183, 11713233, 23331499]
RXRB (Retinoic acid receptor RXR-beta) activates VDR [HPRD, Lit-BM-17, SignaLink3; PMID 15604093, 21988832, 10721933, 23331499]
SNW1 (SNW domain-containing protein 1) activates VDR [HINT, HPRD, IntAct, Lit-BM-17, Wang; PMID 11514567, 9632709, 12529369, 12840015]
CSNK2A1 (Casein kinase II subunit alpha) activates VDR [HPRD, Kinexus, PhosphoNetworks, PhosphoPoint, PhosphoSite, RLIMS-P, SIGNOR, iPTMnet, phosphoELM; PMID 8622969, 8384219, 17368182]
CREBBP (Histone lysine acetyltransferase CREBBP) activates VDR [BioGRID, HINT, HPRD, Wang; PMID 10406465, 10224118]
CSNK2A2 (Casein kinase II subunit alpha') acts on VDR [HPRD, PhosphoPoint, PhosphoSite, phosphoELM; PMID 8384219, 8622969]
EP300 (Histone acetyltransferase p300) activates VDR [HINT, Lit-BM-17, Wang; PMID 20089040, 21988832]
ACVR1 (Activin receptor type-1) acts on VDR [HPRD, PhosphoPoint; PMID 9267036]
CDK7 (Cyclin-dependent kinase 7) acts on VDR [HPRD, PhosphoPoint; PMID 15249124]
FGR (Tyrosine-protein kinase Fgr) acts on VDR [HPRD, PhosphoPoint; PMID 15919723]
PRKACA (cAMP-dependent protein kinase catalytic subunit alpha) acts on VDR [PhosphoSite, iPTMnet, phosphoELM; PMID 15474498]
PRKCB (Protein kinase C beta type) acts on VDR [RLIMS-P, iPTMnet; PMID 8392065]
TP53 (Cellular tumor antigen p53) activates VDR [SPIKE, Wang; PMID 18431400]
TRIM24 (Transcription intermediary factor 1-alpha) acts on VDR [HPRD, PhosphoPoint; PMID 9115274]
Signalling regulators without a cited paper, each inhibits VDR: CDKN2A, NR1I2, NR1I3, TP63 [Wang]
Signalling regulators without a cited paper, each acts on VDR: CYP27B1 [CellChatDB, CellPhoneDB]; PRKCA [PhosphoSite, iPTMnet]; PRKX, PRKY [PhosphoSite, phosphoELM]
Signalling regulators without a cited paper, each activates VDR: DKK4, LCK, MN1, TGFB1 [Wang]
SNAI1 (Zinc finger protein SNAI1) represses transcription of VDR [ExTRI, FANTOM4, GEREDB, NTNU.Curated, TRRUST, DoRothEA confidence A; PMID 15322538, 16804902, 17395983, 19502595, 19929616, 20138990]
CDX2 (Homeobox protein CDX-2) induces transcription of VDR [ExTRI, GEREDB, NTNU.Curated, TRRUST, DoRothEA confidence D; PMID 11450701, 16604479, 16883525, 19960008, 9933478]
TP63 (Tumor protein 63) induces transcription of VDR [DoRothEA-A, ExTRI, HTRI, HTRIdb, TRRUST, DoRothEA confidence A; PMID 16462763, 17716971, 19622632, 22521434]
WT1 (Wilms tumor protein) induces transcription of VDR [ExTRI, FANTOM4, TRRUST, DoRothEA confidence A; PMID 11050081, 11373341, 11773605, 23362234]
ESR1 (Estrogen receptor) induces transcription of VDR [ExTRI, GEREDB, NTNU.Curated; PMID 12710998, 15664452, 17556531]
ESR2 (Estrogen receptor beta) induces transcription of VDR [ExTRI, GEREDB, NTNU.Curated; PMID 15664452, 17088408, 17556531]
SNAI2 (Zinc finger protein SNAI2) represses transcription of VDR [ExTRI, GEREDB, IntAct, NTNU.Curated, ReMap, SIGNOR, TRRUST, DoRothEA confidence A; PMID 18485278, 19502595, 20138990]
SP1 (Transcription factor Sp1) induces transcription of VDR [ExTRI, FANTOM4, HOCOMOCO, TRRUST, DoRothEA confidence A; PMID 10845704, 10919269, 15664452]
TP53 (Cellular tumor antigen p53) induces transcription of VDR [ARACNe-GTEx, DoRothEA-reviews, ExTRI, GEREDB, PAZAR, DoRothEA confidence A; PMID 16462763, 16651407, 18431400]
ZEB1 (Zinc finger E-box-binding homeobox 1) induces transcription of VDR [ExTRI, GEREDB, NTNU.Curated; PMID 11432806, 16804902, 19502595]
JUN (Transcription factor Jun) induces transcription of VDR [ExTRI, FANTOM4, TRRUST, DoRothEA confidence A; PMID 15930183, 17121851]
POU1F1 (Pituitary-specific positive transcription factor 1) induces transcription of VDR [ExTRI, TRRUST, DoRothEA confidence D; PMID 16322098, 17456792]
ZEB2 (Zinc finger E-box-binding homeobox 2) induces transcription of VDR [ExTRI, NTNU.Curated, SIGNOR; PMID 11432806, 19502595]
CTBP1 (C-terminal-binding protein 1) represses transcription of VDR [SIGNOR; PMID 18485278]
EZH2 (Histone-lysine N-methyltransferase EZH2) induces transcription of VDR [ExTRI, TRRUST; PMID 23424038]
HDAC1 (Histone deacetylase 1) represses transcription of VDR [SIGNOR; PMID 18485278]
KLF4 (Krueppel-like factor 4) represses transcription of VDR [ARACNe-GTEx, ExTRI, NTNU.Curated, TRRUST, DoRothEA confidence A; PMID 22677193]
MED1 (Mediator of RNA polymerase II transcription subunit 1) induces transcription of VDR [TRRUST; PMID 17229570]
PIAS4 (E3 SUMO-protein ligase PIAS4) induces transcription of VDR [TRRUST; PMID 22564762]
SMAD3 (SMAD family member 3) induces transcription of VDR [TRRUST, DoRothEA confidence D; PMID 17471513]
SNW1 (SNW domain-containing protein 1) induces transcription of VDR [TRRUST; PMID 15225769]
STAT3 (Signal transducer and activator of transcription 3) represses transcription of VDR [TRRUST, DoRothEA confidence D; PMID 23424038]
STAT6 (Signal transducer and activator of transcription 6) regulates transcription of VDR [PAZAR; PMID 21828071]
TP73 (Tumor protein p73) induces transcription of VDR [ExTRI, GEREDB, TRRUST, DoRothEA confidence D; PMID 17716971]
ZNF224 (Zinc finger protein 224) induces transcription of VDR [ExTRI, TRRUST, DoRothEA confidence D; PMID 23362234]
hsa-miR-125b targets the mRNA of VDR [miR2Disease, miRTarBase; PMID 19437538, 22213330, 32538430]
hsa-miR-27b targets the mRNA of VDR [miRTarBase; PMID 19581388, 22213330]
hsa-miR-346 targets the mRNA of VDR [ncRDeathDB; PMID 25192497, 25603468]
Small molecules without a cited paper, each acts on VDR: 126941, 2375, 259331, 2733526, 444795, 449171, 457193, 5453, 6253, 6279 [CancerDrugsDB]
Phosphorylation at Ser51 by PRKCA [PhosphoSite]
Phosphorylation at Ser101 by PRKCA [PhosphoSite]
Phosphorylation at Ser182 by PRKACA [PhosphoSite]
Phosphorylation at Ser208 by CSNK2A1 [HPRD, KEA, PhosphoNetworks, PhosphoSite, RLIMS-P, SIGNOR, phosphoELM; PMID 8384219, 8622969, 17368182]; CSNK2A2 [KEA; PMID 8384219, 8622969]
Phosphorylation at Ser232 by PRKACA [PhosphoSite, phosphoELM]; PRKX [PhosphoSite, phosphoELM]; PRKY [PhosphoSite, phosphoELM]
Phosphorylation at Ser258 by CSNK2A1 [HPRD, PhosphoSite, phosphoELM]; CSNK2A2 [HPRD, PhosphoSite, phosphoELM]
Binding partners, no direction known: ATP2B1 [KEGG]; CABP1 [KEGG]; CCND3 [HINT, HPRD; PMID 16105657]; CRAT [KEGG]; HIF1AN [KEGG]; HR [BioGRID, HINT, HPRD, SPIKE; PMID 20512927, 12847098]; MED1 [HINT, HPRD, IntAct, Lit-BM-17; PMID 10235266, 10733574, 10753860, 12403843, 12796488, 17786964, 21478865, 9653119, 10198638]; NCOA2 [BioGRID, HINT, HPRD, Lit-BM-17; PMID 10748178, 11514567, 12612084, 12893883, 15919723, 21478865, 12089346, 12796488]; NCOA3 [HINT, Lit-BM-17; PMID 10224118, 10681591, 12893883, 15888456, 20733005]; NCOA6 [HPRD, Lit-BM-17, SPIKE; PMID 10866662, 17145710]; NCOR1 [HINT, Lit-BM-17; PMID 10877839, 11124027, 12460926, 19098224, 9878542]; NCOR2 [HINT, Lit-BM-17; PMID 12460926, 9878542]; PSMC5 [BioGRID, HINT, HPRD, Lit-BM-17; PMID 9831079, 14702340, 15604093]; SLC34A2 [KEGG]; SLC7A2 [KEGG]; SLC8A2 [KEGG]; SMAD3 [Cui2007, HINT, HPRD, Lit-BM-17, NetPath, Wang; PMID 10037600, 11278756]; SRC [BioGRID, HINT, InnateDB, Lit-BM-17; PMID 21917910, 12796488, 12893883, 15919723, 15249124, 20371703]; TRPV5 [KEGG]; VDR [BioGRID, HINT, HPRD, Lit-BM-17; PMID 11980721, 11075811, 11514567]

Intercellular roles and location: intracellular, receptor
NetPath pathways: Transforming growth factor beta (TGF-beta) receptor
SignaLink pathways: Nuclear hormone receptor